An enzyme

## Reaction
- Hydrolysis of (1->4)-beta-D-xylose residues from the reducing end of oligosaccharides

Name of this enzyme: oligosaccharide reducing-end xylanase
EC 3.2.1.156
Class: Hydrolases > Glycosylases > Glycosidases, i.e. enzymes that hydrolyse O- and S-glycosyl compounds
Systematic name: beta-D-xylopyranosyl-(1->4)-beta-D-xylopyranose reducing-end xylanase
Also called: Rex; reducing end xylose-releasing exo-oligoxylanase

## Comment
- The enzyme, originally isolated from the bacterium Bacillus halodurans C-125, releases the xylose unit at the reducing end of oligosaccharides ending with the structure beta-D-xylopyranosyl-(1->4)-beta-D-xylopyranosyl-(1->4)-beta-D-xylopyranose, leaving the new reducing end in the alpha configuration. It is specific for the beta anomers of xylooligosaccharides whose degree of polymerization is equal to or greater than 3. The penultimate residue must be beta-D-xylopyranose, but replacing either of the flanking residues with glucose merely slows the rate greatly.

## Orthologs
- oligosaccharide reducing-end xylanase (rexA, K15531)

## History
- EC 3.2.1.156 created 2005

## References
- Honda Y and Kitaoka M. A family 8 glycoside hydrolase from Bacillus halodurans C-125 (BH2105) is a reducing end xylose-releasing exo-oligoxylanase. J Biol Chem 279:55097-103 (2004) PMID:15491996
- Fushinobu S et al. Structural basis for the specificity of the reducing end xylose-releasing exo-oligoxylanase from Bacillus halodurans C-125. J Biol Chem 280:17180-6 (2005) PMID:15718242
